# NrdR regulon

Organism: Lactobacillus sakei subsp. sakei 23K
Source: RegPrecise 3
Regulator type: Transcription factor
Regulation mode: repressor
Size: 5 genes in 3 operons
Method: comparative genomics reconstruction; positions are relative to the first gene's start codon

Regulated operons:
Operon nrdD-nrdG
  Site: ACACTATATATAGTTG at -75 (score 5.1)
  nrdD (LSA1459): Ribonucleotide reductase of class III (anaerobic), large subunit (EC 1.17.4.2)
  nrdG (LSA1458): Ribonucleotide reductase of class III (anaerobic), activating protein (EC 1.97.1.4)
Operon nrdH-nrdE
  Site: CTACCATATCTGGTAT at -89 (score 5)
  nrdH (LSA0942): Glutaredoxin-like protein NrdH
  nrdE (LSA0941): Ribonucleotide reductase of class Ib (aerobic), alpha subunit (EC 1.17.4.1)
Operon pnuN
  Sites: CTACCATATTTTGAAT at -155 (score 4.2); GTACTATATATAGTGT at -105 (score 5.4)
  pnuN (LSA1189): NrdR-regulated deoxyribonucleotide transporter, PnuC-like

Biological process: Deoxyribonucleotide biosynthesis
Effector: Deoxyribonucleotides
Regulator family: NrdR
Regulator locus tag: LSA1403
Regulog: NrdR - Lactobacillaceae
